MNXR154464: 1-5,8,11,14,17-Icosapentaenoyl-sn-glycerol-3-phosphate O-acyltransferase (C22:6(4Z,7Z,10Z,13Z,16Z,19Z)) (CoA Substrate)

Reaction: 1-(5Z,8Z,11Z,14Z,17Z)-Eicosapentaenoyl-sn-glycerol-3-phosphate (MNXM1091660) + (4Z,7Z,10Z,13Z,16Z,19Z)-docosahexaenoyl-CoA (MNXM1104405) = 1-5,8,11,14,17-eicosapentaenoyl-2-4,7,10,13,16,19-docosahexaenoyl-sn-glycerol-3-phosphate (MNXM1093581) + CoA (MNXM727276)
Not balanced or not checked.
Compounds:
- 1-(5Z,8Z,11Z,14Z,17Z)-Eicosapentaenoyl-sn-glycerol-3-phosphate (MNXM1091660; biggM:1eicos58111417eg3p)
- (4Z,7Z,10Z,13Z,16Z,19Z)-docosahexaenoyl-CoA (MNXM1104405; chebi:74298), C43H62N7O17P3S, charge -4, SMILES CC/C=C\C/C=C\C/C=C\C/C=C\C/C=C\C/C=C\CCC(=O)SCCNC(=O)CCNC(=O)[C@H](O)C(C)(C)COP(=O)([O-])OP(=O)([O-])OC[C@H]1O[C@@H](N2C=NC3=C2N=CN=C3N)[C@H](O)[C@@H]1OP(=O)([O-])[O-]
- 1-5,8,11,14,17-eicosapentaenoyl-2-4,7,10,13,16,19-docosahexaenoyl-sn-glycerol-3-phosphate (MNXM1093581; biggM:pa205n3226n3)
- CoA (MNXM727276; chebi:57287), C21H32N7O16P3S, charge -4, SMILES CC(C)(COP(=O)([O-])OP(=O)([O-])OC[C@H]1O[C@@H](N2C=NC3=C2N=CN=C3N)[C@H](O)[C@@H]1OP(=O)([O-])[O-])[C@@H](O)C(=O)NCCC(=O)NCCS

The same reaction in each source database:
- BiGG AGPATCOA_EPA_DHA_c (1-5,8,11,14,17-Icosapentaenoyl-sn-glycerol-3-phosphate O-acyltransferase (C22:6(4Z,7Z,10Z,13Z,16Z,19Z)) (CoA Substrate)): Coenzyme A + 1-5,8,11,14,17-eicosapentaenoyl-2-4,7,10,13,16,19-docosahexaenoyl-sn-glycerol-3-phosphate = Cervonyl coenzyme A + 1-(5Z,8Z,11Z,14Z,17Z)-Eicosapentaenoyl-sn-glycerol-3-phosphate
